SynGO synapse annotation of Sh3gl2
Organism: Mus musculus
Type: Gene Ontology causal activity model
Rationale: Endophilin was diffusely distributed throughout the entire presynaptic terminal (Fig. 7A-E)." The authors use conventional light microscopy and discover that "endophilin is diffusely distributed throughout the presynaptic terminal and is not particularly enriched around the synaptic ribbon. All micrographs were obtained by conventional imaging".. Experimental description: From legend to figure 7, "Localization of endophilin in photoreceptor synapses of the mouse retina".
Gene products: Sh3gl2

Annotated activities:
1. activity of Sh3gl2 [confocal microscopy, immunodetection assay: PMID 23785143]
   occurs in: presynaptic cytosol (part of photoreceptor ribbon synapse) [PMID 23785143]